triphenyltin
Lithobates sylvaticus, Comparative Toxicogenomics Database, MeSH C030665

Triphenyltin results in decreased expression of mRNA:
- LPL, PPARG, RXR, SCD (PMID 24177218)
